fucose and rhamnose degradation

Organism: Pseudomonas aeruginosa PAO1
Source: PAMDB

Proteins:
L-lactate dehydrogenase [cytochrome] (lldD, PA4771); Betaine aldehyde dehydrogenase (betB, PA5373)

Metabolites:
Adenosine diphosphate; Dihydroxyacetone phosphate; NADH; L-Lactic acid; Water; Pyruvic acid; Hydrogen Ion; Adenosine triphosphate; NAD